Organism: Homo sapiens

Complexes listed under this subunit:
1. [this subunit] x2 [PDB; PDB:4zvk, PDB:5lby, PDB:4gqi, PDB:3nhr, PDB:3owx, PDB:4u7f, PDB:3nhk, PDB:5lbu]

Subunit: NQO2